Relations of Homo sapiens PPM1H in HumanCyc, through Pathway Commons
The pairs below are inferred automatically from reactions and complexes. Any citations are for those, not for the pair itself.

PPM1H catalyses a step that precedes the step catalysed by GALNT1 [PMID 7592619, 8690719]; GALNT10; GALNT11; GALNT12; GALNT13; GALNT14; GALNT15; GALNT16; GALNT17; GALNT18; GALNT2; GALNT3; GALNT4; GALNT5; GALNT6; GALNT7; GALNT8; GALNT9; GALNTL6; OGT [PMID 2137449]; SELENOO [PMID 30270044].